molybdenum cofactor biosynthesis

Organisms with evidence: Escherichia coli str. K-12 substr. MG1655, Homo sapiens, Arabidopsis thaliana, Pyrococcus furiosus, Escherichia coli K-12
Source: MetaCyc

Identifier: PWY-8171
Synonyms: moco biosynthesis; molybdopterin biosynthesis
Pathway class: Molybdenum-Containing Cofactor Biosynthesis
Linked pathways: MoO2(OH)-molybdopterin cofactor -> bis(guanylyl molybdenum cofactor) biosynthesis -> guanylyl molybdenum cofactor biosynthesis -> cytidylyl molybdenum cofactor biosynthesis; molybdopterin -> molybdopterin biosynthesis; MoO2-molybdopterin cofactor -> bis(guanylyl molybdenum cofactor) biosynthesis -> guanylyl molybdenum cofactor biosynthesis -> cytidylyl molybdenum cofactor biosynthesis; MoO2-molybdopterin cofactor -> bis(guanylyl molybdenum cofactor) biosynthesis -> cytidylyl molybdenum cofactor biosynthesis -> guanylyl molybdenum cofactor biosynthesis
Expected taxonomic range: Archaea; Bacteria; Eukaryota
Key reactions: molybdopterin molybdotransferase

Reactions in order:
1. H+ + molybdopterin + ATP => molybdopterin adenine dinucleotide + diphosphate (EC 2.7.7.75; RXN-8344)
   enzyme: molybdopterin adenylyltransferase [Escherichia coli], encoded by mog (b0009); cofactors: Mg2+; located in cytosol
   enzyme: molybdopterin adenylyltransferase, gene not recorded (protein molybdopterin adenylyltransferase/molybdotransferase); cofactors: Mg2+; inhibited by diphosphate
   enzyme: molybdopterin adenylyltransferase [Homo sapiens], encoded by GPHN (Q9NQX3); located in cytoskeleton
   enzyme: molybdopterin adenylyltransferase [Arabidopsis thaliana], encoded by cnx1
   enzyme: molybdopterin adenylyltransferase [Pyrococcus furiosus], encoded by moaB (PF0372)
2. ATP + molybdate [out] + H2O => ADP + phosphate + molybdate + H+ (EC 7.3.2.5; ABC-19-RXN)
   enzyme: molybdate ABC transporter [Escherichia coli], encoded by cysU (b2424) + cysW (b2423) + cysA (b2422) + cysP (b2425), sbp (b3917) + cysW (b2423) + cysU (b2424) + cysA (b2422)
   enzyme: transport of molybdate [Escherichia coli], encoded by modC (b0765) + modB (b0764) + modA (b0763)
3. molybdopterin adenine dinucleotide + molybdate + H+ => MoO2-molybdopterin cofactor + AMP + H2O (EC 2.10.1.1; RXN-8348)
   enzyme: molybdopterin molybdotransferase, gene not recorded (protein molybdopterin adenylyltransferase/molybdotransferase); activated by Zn2+, Mg2+; inhibited by tungstate (competitive), sulfate (competitive)
   enzyme: molybdopterin molybdotransferase [Escherichia coli], encoded by moeA (b0827); located in cytosol
   enzyme: molybdopterin molybdotransferase [Homo sapiens], encoded by GPHN (Q9NQX3); located in cytoskeleton
   enzyme: molybdopterin molybdotransferase [Arabidopsis thaliana], encoded by cnx1
   follows step 1

Genes (13): mog, GPHN, cnx1, moaB, cysU, cysW, cysA, cysP, modC, modB, modA, sbp, moeA
